Kynurenate (cpd01182) in ModelSEED biochemistry

formula C10H6NO3, charge -1, mass 187.0; SMILES O=C([O-])c1cc(=O)c2ccccc2[nH]1; InChIKey HCZHHEIFKROPDY-UHFFFAOYSA-M

Synonyms: 4-Hydroxy-2-quinolinecarboxylic acid; 4-hydroxyquinoline-2-carboxylate; Kynurenic acid; Quinaldic acid, 4-hydroxy-; kynurenic acid

KEGG C01717; MetaCyc KYNURENATE; ChEBI 58454; BiGG kynate

Formed in:
- 4-(2-Aminophenyl)-2,4-dioxobutanoate => H2O + Kynurenate (rxn02467)
- H2O + Quinaldate + A <=> Kynurenate + AH2 (rxn06457, EC 1.3.99.18)
- H2O + Quinaldate + Acceptor <=> H+ + Kynurenate + Donor-H2 (rxn17234, EC 1.3.99.18)
- H2O + Quinaldate + Sulfur-Acceptors <=> 2 H+ + Kynurenate + Donor-H2 (rxn49086)
- 2-Oxoglutarate + L-Kynurenine => H2O + L-Glutamate + Kynurenate (rxn55892)
- Glyoxalate + L-Kynurenine => H2O + Glycine + Kynurenate (rxn55972)
- Pyruvate + L-Kynurenine => H2O + L-Alanine + Kynurenate (rxn55977)
- 2-Oxobutyrate + L-Kynurenine => H2O + Kynurenate + (S)-2-Aminobutanoate (rxn56006)
- L-Kynurenine + Indolepyruvate => H2O + L-Tryptophan + Kynurenate (rxn56008)
- L-Kynurenine + 2-Oxohexanoate => H2O + Kynurenate + L-Norleucine (rxn56010)
- 4MOP + L-Kynurenine => H2O + L-Leucine + Kynurenate (rxn56012)
- L-Kynurenine + 2-Oxovalerate => H2O + Kynurenate + L-Norvaline (rxn56014)
- Oxaloacetate + L-Kynurenine => H2O + L-Aspartate + Kynurenate (rxn56016)
- Phenylpyruvate + L-Kynurenine => H2O + L-Phenylalanine + Kynurenate (rxn56018)
- L-Kynurenine + p-hydroxyphenylpyruvate => H2O + L-Tyrosine + Kynurenate (rxn56020)
- L-Kynurenine + 4-methylthio 2-oxobutyrate => H2O + L-Methionine + Kynurenate (rxn56659)
- L-Kynurenine + Mercaptopyruvate => H2O + L-Cysteine + Kynurenate (rxn56661)
- 2-Oxoadipate + L-Kynurenine => H2O + L-2-Aminoadipate + Kynurenate (rxn56842)
Consumed in:
- NADH + O2 + H+ + Kynurenate => NAD + 7,8-Dihydro-7,8-dihydroxykynurenate (rxn02463, EC 1.14.99.2)
- NADPH + O2 + H+ + Kynurenate => NADP + 7,8-Dihydro-7,8-dihydroxykynurenate (rxn02464, EC 1.14.99.2)
- O2 + Kynurenate + AH2 <=> 7,8-Dihydro-7,8-dihydroxykynurenate + A (rxn06380, EC 1.14.99.2)
- O2 + Kynurenate + Donor-H2 <=> 7,8-Dihydro-7,8-dihydroxykynurenate + Acceptor (rxn19996, EC 1.14.99.2)
- O2 + 2 H+ + Kynurenate + Donor-H2 <=> 7,8-Dihydro-7,8-dihydroxykynurenate + Sulfur-Acceptors (rxn48722)